Pathway figure: Progesterone regulated paracrine signaling model depicted within the uterine compartments at the time of embryo implantation
Paper: The progesterone receptor regulates implantation, decidualization, and glandular development via a complex paracrine signaling network. Margeaux Wetendorf, et al. Mol Cell Endocrinol. ;357(1-2):108-118. PMC3443857, F1
Text mining of the figure suggests these Homo sapiens genes: MUC1, IHH, BMP2, HAND2, WNT4

Caption: The progesterone regulated paracrine signaling model depicted within the uterine compartments at the time of embryo implantation. Ihh is a progesterone target activated within the epithelium which signals downstream to COUP-TFII in the stroma establishing the Ihh–COUP-TFII axis within the dual uterine compartments. COUP-TFII has demonstrated to be a critical effector of decidualization and the maintenance of pregnancy during post-implantation through the activation of Bmp2 and Wnt4. COUP-TFII may also play a role in the activation of Hand2 in the stroma leading to the inhibition of the FGF pathway, a pathway known to be involved in the promotion of epithelial proliferation by estrogen signaling. The arrows represent activation. The bars denote inhibition. The question marks next to arrows represent an activation that is lacking substantial evidence.
